Schematic diagram illustrating effects of NCAPD3 in promoting lung cancer progression
NCAPD3 contributes to lung cancer progression through modulated lactate-induced histone lactylation and MEK/ERK/LDHA axis. Zhibo Chang, et al. Cancer Cell Int. 2025;25(NA). PMC12102810, F7

Schematic diagram illustrating effects of NCAPD3 in promoting lung cancer progression. NCAPD3 promotes cell proliferation and metastasis of LC cells by increasing LDHA and lactate production. Then, lactate-induced histone lactylation activates MEK/ERK pathway. Hence, it is probable that there is a synergistic reaction between histone lactylation and NCAPD3 in Lung cancer cell metabolism

Possible Homo sapiens genes, matched automatically to the figure's text: SLC2A1, NCAPD3, PKM, PKLR, LDHA, H1-0, H1-1, H1-2, H1-3, H1-4, H1-5, H1-6, H1-7, H1-8, H1-10, H2AB1, H2AJ, H2AZ2, H2AX, MACROH2A1, MACROH2A2, H2AZ1, H2AC1, H2AC6, H2AC7, H2AC12, H2AC14, H2AC21, H2AC20, H2AC25, H2BC1, H2BC3, H2BC5, H2BC9, H2BC11, H2BC12, H2BC13, H2BC14, H2BC15, H2BC17, H2BC18, H2BC19P, H2BC20P, H2BC21, H2BC26, H2BC12L, H2BW2, H2BW1, H3-4, H3-5, H4C7, PIK3CA, PIK3CB, PIK3CD, PIK3CG, PIK3R3, PIK3R4, PIK3R5, PIK3R6, PIK3R1, PIK3R2, EPHB2, MAPK1, MAPK3, MAP2K7, MAP2K1, MAP2K2, AKT1, AKT2, AKT3
